Solute carrier family 26, member 6 (gene SLC26A6, UniProt Q08DQ8, BMDBP01347)

Organism: Bos taurus
Type: enzyme
General function: Inorganic ion transport and metabolism

Associated metabolites
Formic acid; Chlorine; Hydrogen carbonate; Sulfate